Relations of Homo sapiens ALDH1L1 in PathBank, through Pathway Commons
Pathway Commons derived these pairs by rule from the database's reactions. Any PMIDs belong to those reactions, and may not test the pair.

ALDH1L1 catalyses a step that follows the step catalysed by ATIC [PMID 2733692, 9378707, 11948179, 14966129].
ALDH1L1 catalyses a step that precedes the step catalysed by ATIC [PMID 2733692, 9378707, 11948179, 14966129].